Reaction: 3-hydroxy-3-phenylpropionic acid = (E)-cinnamate + H(+) + H2O
Mass and charge balanced.
Compounds:
- 3-hydroxy-3-phenylpropionic acid (MNXM1363379; chebi:19929), C9H10O3, charge 0, SMILES O=C(O)CC(O)C1=CC=CC=C1
- (E)-cinnamate (MNXM1371727; chebi:15669), C9H7O2, charge -1, SMILES O=C([O-])/C=C/C1=CC=CC=C1
- H(+) (MNXM1; mnx:PROTON), H, charge 1, SMILES [H+]
- H2O (WATER; mnx:WATER), H2O, charge 0, SMILES [H]O[H]

The same reaction in each source database:
- MetaCyc: trans-cinnamate + H2O => 3-hydroxy-3-phenylpropanoate
- ModelSEED: H2O + (E)-Cinnamate = 3-hydroxy-3-phenyl propionic acid

Names: RXN-11269.c

Source identifiers: MetaCyc RXN-11269, ModelSEED rxn21593
MetaNetX MNXR116819
